Reaction: NADH + H+ + Nitrobenzene <-> NAD+ + H2O + Nitrosobenzene (SABIO-RK)

Escherichia coli: With NAD or NADP as acceptor (EC 1.7.1), nfsB (P38489). Source: Structural and mechanistic studies of Escherichia coli nitroreductase with the antibiotic nitrofurazone. Reversed binding orientations in different redox states of the enzyme (PMID 15684426).
  - Nitrobenzene + NADH + H+ => Nitrosobenzene + NAD+ + H2O; cofactor Riboflavin-5-phosphate